# Metazocine
KEGG compound C11789

## Properties
* Formula: C15H21NO
* Exact mass: 231.1623
* Mol weight: 231.33

## Classification
* Narcotics and psychotropics in Japan [br08308.html] > Narcotics by Control Act Article 2 Table 1 (76 substances)

## Cross-references
* CAS: 3734-52-9
* PubChem: 13953
* NIKKAJI: J8.227I
